Chromophore regeneration in vertebrate and invertebrate photoreceptors
Chromophore regeneration: Melanopsin does its own thing. Robert J. Lucas. Proc Natl Acad Sci U S A. 2006 Jul 5;103(27):10153-10154. PMC1502426, F1

Chromophore regeneration in vertebrate and invertebrate photoreceptors. (A) Simplified version of the vertebrate visual cycle by which 11-cis retinaldehyde (Ra) is regenerated after bleach. The enzymes Lrat and Rpe65 (in white) are critical components of this pathway, which reside in the RPE. (B) In invertebrate rhabdomeric photoreceptors, opsin protein binds both cis- and trans-retinaldehyde, allowing photoregeneration of bleached photopigment. Rol, retinol. Opsin protein is represented in cartoon form by seven transmembrane α-helices.

Candidate Homo sapiens genes, from OCR of the figure and alias matching: RPE, RPE65, LRAT
